Pathway: lipoprotein biosynthesis (signal peptide cleavage)
Organism: Streptococcus agalactiae serotype III (strain NEM316)

Class: Protein modification

Member: Lipoprotein signal peptidase, gene lspA (gbs1436), UniProt Q8E4G5, EC 3.4.23.36
  Release of signal peptides from bacterial membrane prolipoproteins. Hydrolyzes -Xaa-Yaa-Zaa-|-(S,diacylglyceryl)Cys-, in which Xaa is hydrophobic (preferably Leu), and Yaa (Ala or Ser) and Zaa (Gly or Ala) have small, neutral side chains.
  Location: Cell membrane; Multi-pass membrane protein
  Evidence for the pathway: by sequence model
